# Givinostat hydrochloride (USAN)
KEGG drug D12743
Also called: Givinostat hydrochloride hydrate; Duvyzat (TN)

## Properties
* Formula: C24H27N3O4. HCl. H2O
* Exact mass: 475.1874
* Mol weight: 475.96

## Efficacy
* Antineoplastic, Nervous system disease treatment, Histone deacetylase inhibitor

## Diseases
* Duchenne muscular dystrophy

## Class
* Antineoplastic
* DG03133  Histone deacetylase inhibitor

## Classification
* Anatomical Therapeutic Chemical (ATC) classification > M MUSCULO-SKELETAL SYSTEM > M09 OTHER DRUGS FOR DISORDERS OF THE MUSCULO-SKELETAL SYSTEM > M09A OTHER DRUGS FOR DISORDERS OF THE MUSCULO-SKELETAL SYSTEM > M09AX Other drugs for disorders of the musculo-skeletal system > M09AX14 Givinostat
* USP drug classification > Genetic, Enzyme, or Protein Disorder: Replacement, Modifiers, Treatment > Givinostat
* Drug groups > Antineoplastic > DG03133  Histone deacetylase inhibitor > DG03284  Givinostat
* Target-based classification of drugs > Enzymes > Hydrolases (EC3) > Histone deacetylase > HDAC
* New drug approvals in the USA [br08319.html] > New molecular entities and new therapeutic biological products
* New drug approvals in Europe [br08329.html] > European public assessment reports (EPAR) authorised medicine
* New drug approvals in the USA, Europe and Japan [br08328.html] > Approval dates by FDA, EMA and PMDA

## Comment
* Treatment of Duchenne muscular dystrophy and polycythemia vera.
* ATC code: M09AX14
* Chemical structure group: DG03284
* Product (DG03284): D12743<US>

## Cross-references
* CAS: 732302-99-7
* PubChem: 497621156
* ChEBI: 231335
